MNXR117966: RXN-13243.c

Reaction: CO2 + a terminal olefin + 2 H2O = a long-chain fatty acid + H2O2
Not balanced or not checked.
Compounds:
- CO2 (MNXM13; chebi:16526), CO2, charge 0, SMILES O=C=O
- a terminal olefin (named as in the source reaction)
- H2O (WATER; mnx:WATER), H2O, charge 0, SMILES [H]O[H]
- a long-chain fatty acid (MNXM726854; metacycM:Long-Chain-Fatty-Acids), C13H24O2*, charge -1, SMILES [*]CCCCCCCCCCCCC(=O)[O-]
- H2O2 (MNXM732620; chebi:16240), H2O2, charge 0, SMILES [H]OO[H]

The same reaction in each source database:
- MetaCyc RXN-13243: a long-chain fatty acid + hydrogen peroxide + H+ => a terminal olefin + CO2 + 2 H2O
- ModelSEED rxn23497 (RXN-13243.c): H2O2 + H+ + Long-Chain-Fatty-Acids = 2 H2O + CO2 + Terminal-Olefins
